MNXR204801: reaction in the MetaNetX namespace

Reaction: NADH + acetyl-CoA + FADH2 + (5E,8E)-tetradecadienoyl-CoA(4-) + 3 H(+) = FAD + (7E,10E)-hexadecadienoyl-CoA(4-) + CoA + NAD(+) + H2O
Mass and charge balanced.

The same reaction in each source database:
- VMH FAOXTC162TC142m: Water + Nicotinamide adenine dinucleotide + Coenzyme A + Flavin adenine dinucleotide oxidized + trans7,10-hexadecadienoylcoa => h + Nicotinamide adenine dinucleotide - reduced + Acetyl-CoA + Flavin adenine dinucleotide reduced + trans5,8tetradecadienoylcoa
